# BTN2A2
Organism: Homo sapiens
Protein name: Butyrophilin subfamily 2 member A2

Ligands in cell-cell communication lists:
1. CEACAM8 (Cell adhesion molecule CEACAM8): listed by Cellinker (via LIANA), NicheNet v2